Category: Holoprosencephaly
Organism: Homo sapiens
Source: DisGeNet, disease

Members (19):
- CDON, CRIPTO, DISP1, DLL1, FGF8, FGFR1, FOXH1, GAS1, GCM2, GLI2, NODAL, PTCH1, SHH, SIX3, SMAD2, SUFU, TGIF1, TWSG1, ZIC2